Reaction class: C1a-C1b:*-N1a:C5a-C1c; C5a-C1c:O5a+*-*+N1a:C1a+C6a-C1b+C6a
KEGG reaction class RC01176 (atom-type changes at the reaction centre, the different atoms and the matched atoms)

[Substrate-product pairs]
Pyruvate / 2,3-Diaminopropanoate

[Reactions]
2,3-Diaminopropanoate + H2O <=> Pyruvate + 2 Ammonia (R00195)
